# FixJ regulon

Organism: Sinorhizobium meliloti 1021
Source: RegPrecise 3
Regulator type: Transcription factor
Regulation mode: activator
Size: 4 genes in 4 operons
Method: comparative genomics reconstruction; positions are relative to the first gene's start codon

Regulated operons:
Operon fixK
  Site: CTAAGTAATTTCCCTTAG at -87 (score 5.2)
  fixK (SMa1225): Nitrogen fixation and oxygen response transcriptional regulator FixK, Crp family
Operon fixK
  Site: CTAAGTAGTTCCCTTTAG at -87 (score 4.8)
  fixK (SMa0762): Nitrogen fixation and oxygen response transcriptional regulator FixK, Crp family
Operon nifA
  Site: TTACAAGAACCAACTTAC at -154 (score 3.1)
  nifA (SMa0815): Nitrogen fixation transcriptional regulator NifA, Fis family
Operon SMc03253
  Site: CTAGGTAGTTTCCCTTAG at -355 (score 5)
  SMc03253: Predicted L-proline 3-hydroxylase

Biological process: Oxidative stress response
Effector: Oxygen
Regulator family: LuxR
Regulator locus tag: SMa1229
Regulog: FixJ - Rhizobiales
